EC 3.1.7.2: guanosine-3',5'-bis(diphosphate) 3'-diphosphatase (BRENDA)
Reaction: guanosine 3',5'-bis(diphosphate) + H2O = GDP + diphosphate
Class: Hydrolases > Acting on ester bonds > Diphosphoric-monoester hydrolases
Synonyms: ppGpp-3'-pyrophosphohydrolase, ppGpp phosphohydrolase, 3',5'-bis(diphosphate) 3'-pyrophosphate hydrolase, pyrophosphatase, guanosine 3',5'-bis(diphosphate) 3'-, guanosine-3',5'-bis(diphosphate) 3'-diphosphohydrolase, penta-phosphate guanosine-3'-pyrophosphohydrolase, penta-phosphate guanosine-3'-diphosphohydrolase, guanosine-3',5'-bis(diphosphate) 3'-pyrophosphatase, (ppGpp)ase, ppGpp hydrolase, RelSeq, (p)ppGpp synthetase/hydrolase, MESH1, HDDC3, metazoan SpoT homolog-1
BRENDA pathways: ppGpp biosynthesis
KEGG pathways: Purine metabolism
MetaCyc pathways: ppGpp metabolism

Protein in Escherichia coli: studied in [Sy 1980, Richter 1980b, Richter 1979, An 1979, Heinemeyer 1978, Xiao 1991, Murray 1996]; spoT gene product [Richter 1980a]; spoT (P0AG24) (bifunctional (p)ppGpp synthase/hydrolase SpoT, catalyzes reactions of EC 2.7.6.5 and EC 3.1.7.2) [Fernandez-Coll 2018, Lee 2018]
Natural substrates and products in Escherichia coli: ppGpp + H2O -> ppG + diphosphate [Sy 1980, Richter 1980b, Richter 1979, An 1979, Heinemeyer 1978]; ppGpp + H2O -> ppG + diphosphate (the substrate functions as a pleiotropic effector restricting metabolic processes such as synthesis of purine nucleotides, glycolytic esters, phospholipids, rRNA, tRNA, mRNA) [Richter 1980a]; ppGpp + H2O -> ppG + diphosphate (the enzyme may be a bifunctional protein catalyzing either ppGpp synthesis or degradation) [Xiao 1991, Murray 1996]
Substrates and products in Escherichia coli: ppGpp + H2O -> ppG + diphosphate (i.e. guanosine-3',5'-bis(diphosphate); product: i.e. guanosine 5'-diphosphate) [Sy 1980, Richter 1980a, Richter 1980b, Richter 1979, An 1979, Heinemeyer 1978, Xiao 1991, Murray 1996]
Metals and ions in Escherichia coli: Mn2+ (activation) [Sy 1980, Richter 1980a, Richter 1980b, Richter 1979, An 1979, Heinemeyer 1978]; K+ (activation) [Richter 1979]; Mn2+ (required) [Richter 1979]; NH4+ (activation) [Richter 1979]; K+ (200-300 mM required for optimal activity) [Heinemeyer 1978]
Activators (+) in Escherichia coli: activation by a low moelcular weight activation factor and ATP, inhibited by levallorphan [Sy 1980]
Inhibitors (-) in Escherichia coli: Levallorphan (inhibitory action on the low molecular weight activation factor) [Sy 1980]; Uncharged tRNA [Richter 1980a, An 1979]; chlorotetracycline [Richter 1980b]; Levallorphan [Richter 1980b]; tetracycline [Richter 1980b]; Thiostrepton [Richter 1980b]; LiCl [Heinemeyer 1978]; Uncharged tRNA (the ppGpp hydrolase activity is controlled by the concentration of uncharged tRNA) [Murray 1996]
Function in Escherichia coli: physiological function the level of ppGpp controls the length of diauxic lag via control of the level of acetyl phosphate [Fernandez-Coll 2018]; physiological function (anti-sigma factor Rsd directly interacts with SpoT and stimulates its (p)ppGpp hydrolase activity. Dephosphorylated histidine-containing phosphocarrier protein HPr of the phosphoenolpyruvate-dependent sugar phosphotransferase system can antagonize the stimulatory effect of Rsd on SpoT (p)ppGpp hydrolase activity) [Lee 2018]
Localisation in Escherichia coli: ribosome [Sy 1980, Richter 1979]
Variants in Escherichia coli: E319Q mutant lacks (p)ppGpp synthase activity but retains hydrolase activity [Fernandez-Coll 2018]
Molecular weight in Escherichia coli: 65000 Da (sucrose density gradient centrifugation) [Richter 1979]; 130000 Da (dimeric enzyme form, gel filtration) [Richter 1979]; 260000 Da (tetrameric enzyme form, gel filtration) [Richter 1979]; 80000 Da (calculation from sequence of the spotT gene) [An 1979]
pH optimum in Escherichia coli: 7.5-8 [Heinemeyer 1978]
Temperature optimum in Escherichia coli: 37 °C [Heinemeyer 1978]
Cloning in Escherichia coli: spotT gene [An 1979]; preparation of mutants with null alleles at both, spoT and relA [Xiao 1991]

Protein in Mycobacterium tuberculosis: studied in [Avarbock 2000, Avarbock 2005]
Reaction and mechanism in Mycobacterium tuberculosis: guanosine 3',5'-bis(diphosphate) + H2O = GDP + diphosphate (RelMtb is a dual-function enzyme carrying out ATP: GTP/GDP/ITP 3-diphosphoryltransferase and (p)ppGpp 3-diphosphohydrolase reactions. The differential regulation of the opposing activities of RelMtb is dependent on the ratio of uncharged to charged tRNA and the association of enzyme with a complex containing tRNA, ribosomes, and mRNA, i.e. RAC) [Avarbock 2000]
Natural substrates and products in Mycobacterium tuberculosis: ppGpp + H2O <=> Gpp + diphosphate (i.e. guanosine-3',5'-bis(diphosphate); product: i.e. guanosine 5'-diphosphate) [Avarbock 2000]
Substrates and products in Mycobacterium tuberculosis: ppGpp + H2O -> Gpp + diphosphate (i.e. guanosine-3',5'-bis(diphosphate); product: i.e. guanosine 5'-diphosphate) [Avarbock 2000]; pppGpp + H2O <=> pppG + diphosphate [Avarbock 2005]
Metals and ions in Mycobacterium tuberculosis: Mn2+ (required, the optimal concentration is a 2-3fold molar excess over the nucleotide substrate, the addition in excess of optimal concentration decreases the rate of hydrolysis) [Avarbock 2000]
KM in Mycobacterium tuberculosis: 0.41 mM for ppGpp (pH 8.0, 30°C, KM is increased 3fold in the presence of the complex containing tRNA, ribosomes, and mRNA) [Avarbock 2000]
kcat in Mycobacterium tuberculosis: 2.97 s-1 for ppGpp (pH 8.0, 30°C, kcat is reduced 2fold in the presence of the complex containing tRNA, ribosomes, and mRNA) [Avarbock 2000]; 3-6 s-1 for ppGpp (pH 8.0, 30°C, kcat is reduced 2fold in the presence of the complex containing tRNA, ribosomes, and mRNA) [Avarbock 2000]
Variants in Mycobacterium tuberculosis: D81A (loss of hydrolytic activity with retention of synthesis) [Avarbock 2005]; DElTA1-86/DELTA395-738 (contains only (p)ppGpp synthesis activity, no hydrolysis activity) [Avarbock 2005]; DELTA182-738 (fragment contains only (p)ppGpp hydrolysis activity, no synthesis activity) [Avarbock 2005]; DELTA395-738 (frament contains both synthesis and hydrolysis activities) [Avarbock 2005]; G241E (loss of synthetic activity and retention of hydrolysis) [Avarbock 2005]; H344Y (loss of synthetic activity and retention of hydrolysis) [Avarbock 2005]; H80A (loss of hydrolytic activity with retention of synthesis) [Avarbock 2005]
pH optimum in Mycobacterium tuberculosis: 8-8.2 [Avarbock 2000]
Cloning in Mycobacterium tuberculosis: the pET22b expression system is used [Avarbock 2000]; expression of fragment proteins in Escherichia coli BL21(DE3) [Avarbock 2005]
Purification in Mycobacterium tuberculosis: fragments of the relMtb protein [Avarbock 2005]
Application in Mycobacterium tuberculosis: medicine (RelMtb is a key factor in Mycobacterium tuberculosis pathogenesis by regulating th intracellular concentration of (p)ppGpp.) [Avarbock 2000]
Names used in Mycobacterium tuberculosis: (p)ppGpp synthetase/hydrolase [Avarbock 2005]

Protein in Drosophila melanogaster: studied in [Sun 2010]
Natural substrates and products in Drosophila melanogaster: ppGpp + H2O -> ppG + diphosphate [Sun 2010]
Substrates and products in Drosophila melanogaster: activity detection by usage of the chemosensor pyrene and bis(Zn2+-dipicolylamine), which generates fluorescence at 470 nm when it specifically binds to ppGpp, overview [Sun 2010]
Metals and ions in Drosophila melanogaster: Mg2+ (activates, but less effective than Mn2+) [Sun 2010]; Mn2+ (activates, required) [Sun 2010]
kcat/KM in Drosophila melanogaster: 9.58 mM-1 s-1 for ppGpp (pH not specified in the publication, temperature not specified in the publication) [Sun 2010]
Function in Drosophila melanogaster: malfunction (Mesh1 deletion impairs starvation resistance in Drosophila, overview) [Sun 2010]; crucial residues for the ppGpp hydrolysis activity of Mesh1 are Arg24, Glu65, Asp66 and Asn126 [Sun 2010]
Variants in Drosophila melanogaster: Mesh1 deletion by imprecise excision of a P-element from the Drosophila Mesh1 G3858 allele, resulting in the Drosophila Mesh1 null allele, Mesh1 5A3. The Mesh1 null mutant is much more susceptible than wild-type flies to death from amino acid starvation, and this susceptibility is also completely rescued by Mesh1 expression [Sun 2010]
Subunits in Drosophila melanogaster: MESH1 consists only of the hydrolase domain of bacterial SpoT and lack the synthetase and regulatory domains, structure comparisons, overview [Sun 2010]
Cloning in Drosophila melanogaster: recombinant expression of full-length enzyme in Escherichia coli and in S2 cells [Sun 2010]
Purification in Drosophila melanogaster: recombinant full-length enzyme from Escherichia coli [Sun 2010]
Names used in Drosophila melanogaster: MESH1 [Sun 2010]; metazoan SpoT homolog-1 (Mesh1 consists only of the hydrolase domain of bacterial SpoT and lack the synthetase and regulatory domains) [Sun 2010]; ppGpp hydrolase [Sun 2010]

Protein in Streptococcus dysgalactiae subsp. equisimilis: H46A [Mechold 2002]
Reaction and mechanism in Streptococcus dysgalactiae subsp. equisimilis: guanosine 3',5'-bis(diphosphate) + H2O = GDP + diphosphate (RelSeq affects ppGpp synthesis and degradation activities. The C-terminal domain of RelSeq is involved in reciprocal regulation of the two opposing activities present in the N-terminal domain) [Mechold 2002]
Natural substrates and products in Streptococcus dysgalactiae subsp. equisimilis: ppGpp + H2O <=> Gpp + diphosphate (i.e. guanosine-3',5'-bis(diphosphate); product: i.e. guanosine 5'-diphosphate) [Mechold 2002]
Substrates and products in Streptococcus dysgalactiae subsp. equisimilis: ppGpp + H2O -> Gpp + diphosphate (i.e. guanosine-3',5'-bis(diphosphate); product: i.e. guanosine 5'-diphosphate) [Mechold 2002]
Metals and ions in Streptococcus dysgalactiae subsp. equisimilis: Mn2+ (required) [Mechold 2002]
Specific activity in Streptococcus dysgalactiae subsp. equisimilis: 0.35 µmol/min/mg (enzyme fragment NCH) [Mechold 2002]; 0.46 µmol/min/mg (enzyme fragment NH 1-24) [Mechold 2002]; 0.7 µmol/min/mg (enzyme fragment NH 1-385) [Mechold 2002]; 52 µmol/min/mg (full-length enzyme NC 1-739) [Mechold 2002]
Variants in Streptococcus dysgalactiae subsp. equisimilis: diverse deletion mutants show synthesis and degradation activities differing from those of full-length enzyme [Mechold 2002]
Molecular weight in Streptococcus dysgalactiae subsp. equisimilis: 48000 Da (SDS-PAGE) [Mechold 2002]
Cloning in Streptococcus dysgalactiae subsp. equisimilis: cloning of relSeq fragments and the expression is regulated using pBAD vectors [Mechold 2002]
Purification in Streptococcus dysgalactiae subsp. equisimilis: enzyme fragments [Mechold 2002]
Names used in Streptococcus dysgalactiae subsp. equisimilis: RelSeq [Mechold 2002]

Protein in Homo sapiens: studied in [Sun 2010]
Natural substrates and products in Homo sapiens: only ppGpp, and no other nucleotide, is effectively hydrolyzed by human MESH1 [Sun 2010]; ppGpp + H2O -> ppG + diphosphate [Sun 2010]
Substrates and products in Homo sapiens: activity detection by usage of the chemosensor pyrene and bis(Zn2+-dipicolylamine), which generates fluorescence at 470 nm when it specifically binds to ppGpp, overview [Sun 2010]
kcat/KM in Homo sapiens: 9.46 mM-1 s-1 for ppGpp (pH not specified in the publication, temperature not specified in the publication) [Sun 2010]
Subunits in Homo sapiens: MESH1 consists only of the hydrolase domain of bacterial SpoT and lack the synthetase and regulatory domains, structure comparisons, overview [Sun 2010]
Cloning in Homo sapiens: recombinant expression of full-length enzyme in Escherichia coli and in HEK-293T cells [Sun 2010]
Purification in Homo sapiens: recombinant full-length enzyme from Escherichia coli [Sun 2010]
Names used in Homo sapiens: HDDC3 [Sun 2010]; MESH1 [Sun 2010]; metazoan SpoT homolog-1 (Mesh1 consists only of the hydrolase domain of bacterial SpoT and lack the synthetase and regulatory domains) [Sun 2010]; ppGpp hydrolase [Sun 2010]

Protein in Bacillus subtilis: studied in [Belitzky 1982, Richter 1979]
Natural substrates and products in Bacillus subtilis: ppGpp + H2O -> ppG + diphosphate [Belitzky 1982, Richter 1979]
Substrates and products in Bacillus subtilis: ppGpp + H2O -> ppG + diphosphate (i.e. guanosine-3',5'-bis(diphosphate); product: i.e. guanosine 5'-diphosphate) [Belitzky 1982, Richter 1979]
Metals and ions in Bacillus subtilis: Mn2+ (activation) [Belitzky 1982, Richter 1979]; Ca2+ (activation) [Richter 1979]; Co2+ (activation) [Richter 1979]; Mg2+ (activation) [Richter 1979]
Inhibitors (-) in Bacillus subtilis: 1,10-phenanthroline [Belitzky 1982]
Localisation in Bacillus subtilis: ribosome [Richter 1979]
Molecular weight in Bacillus subtilis: 65000 Da (sucrose density gradient centrifugation) [Richter 1979]

Protein in Geobacillus stearothermophilus: studied in [Richter 1979]
Natural substrates and products in Geobacillus stearothermophilus: ppGpp + H2O -> ppG + diphosphate [Richter 1979]
Substrates and products in Geobacillus stearothermophilus: ppGpp + H2O -> ppG + diphosphate (i.e. guanosine-3',5'-bis(diphosphate); product: i.e. guanosine 5'-diphosphate) [Richter 1979]
Localisation in Geobacillus stearothermophilus: ribosome [Richter 1979]
Molecular weight in Geobacillus stearothermophilus: 65000 Da (sucrose density gradient centrifugation) [Richter 1979]

Protein in Brevibacillus brevis: studied in [Richter 1979]
Natural substrates and products in Brevibacillus brevis: ppGpp + H2O -> ppG + diphosphate [Richter 1979]
Substrates and products in Brevibacillus brevis: ppGpp + H2O -> ppG + diphosphate (i.e. guanosine-3',5'-bis(diphosphate); product: i.e. guanosine 5'-diphosphate) [Richter 1979]
Localisation in Brevibacillus brevis: ribosome [Richter 1979]

Protein in Streptococcus dysgalactiae subsp. equisimilis H46A: H46A [Mechold 2002]
Natural substrates and products in Streptococcus dysgalactiae subsp. equisimilis H46A: ppGpp + H2O <=> Gpp + diphosphate (i.e. guanosine-3',5'-bis(diphosphate); product: i.e. guanosine 5'-diphosphate) [Mechold 2002]
Substrates and products in Streptococcus dysgalactiae subsp. equisimilis H46A: ppGpp + H2O -> Gpp + diphosphate (i.e. guanosine-3',5'-bis(diphosphate); product: i.e. guanosine 5'-diphosphate) [Mechold 2002]

Protein in Staphylococcus aureus: ywaC (W8U368) (bifunctional (p)ppGpp synthase/hydrolase SpoT, catalyzes reactions of EC 2.7.6.5 and EC 3.1.7.2) [Gratani 2018]
Function in Staphylococcus aureus: physiological function (in vivo, under relaxed conditions, as well as in vitro, the C-terminal regulatory domain CTD inhibits synthetase activity but is not required for hydrolase activity. Under stringent conditions, the CTD is essential for (p)ppGpp synthesis. A mutant lacking the CTD exhibits net hydrolase activity when expressed in Staphylococcus aureus but net (p)ppGpp synthetase activity when expressed in Escherichia coli. The conserved TGS and DC motifs within the CTD are required for correct stringent response, whereas the conserved ACT motif is dispensable. The enzyme primarily exists in a synthetase-off/hydrolase-on state) [Gratani 2018]
Localisation in Staphylococcus aureus: ribosome (the C-terminal domain interacts with the ribosome, which is largely dependent on the TGS motif) [Gratani 2018]

Protein in Caulobacter vibrioides: spoT (A0A0H3C9W6) (bifunctional (p)ppGpp synthase/hydrolase SpoT, catalyzes reactions of EC 2.7.6.5 and EC 3.1.7.2) [Ronneau 2019]
Function in Caulobacter vibrioides: physiological function (SpoT requires the ACT domain to efficiently hydrolyze (p)ppGpp. The phosphorylated version of EIIANtr interacts directly with the ACT and inhibits the hydrolase activity of SpoT) [Ronneau 2019]

Protein in Caulobacter vibrioides NA1000: spoT (A0A0H3C9W6) (bifunctional (p)ppGpp synthase/hydrolase SpoT, catalyzes reactions of EC 2.7.6.5 and EC 3.1.7.2) [Ronneau 2019]

References:
[Belitzky 1982] Belitzky, B.R.; Shakulov, R.S. Functioning of spo T gene product in Bacillus subtilis cells (1982), FEBS Lett., 138, 226-228.
[Sy 1980] Sy, J. Activation of ppGpp-3-pyrophosphohydrolase by a supernatant factor and ATP (1980), J. Biol. Chem., 255, 10056-10059.
[Richter 1980a] Richter, D. Uncharged tRNA inhibits guanosine 3,5-bis (diphosphate) 3-pyrophosphohydrolase [ppGppase], the spoT gene product, from Escherichia coli (1980), Mol. Gen. Genet., 178, 325-327.
[Richter 1980b] Richter, D. In vitro degradation of guanosine 3,5-bis(diphosphate) [ppGpp] by the spoT gene product [ppGppase] from auxotrophic strains of Escherichia coli: effects of various antibiotics and drugs (1980), Arch. Microbiol., 124, 229-232.
[Richter 1979] Richter, D.; Fehr, S.; Harder, R. The guanosine 3,5-bis(diphosphate) (ppGpp) cycle. Comparison of synthesis and degradation of guanosine 3,5-bis(diphosphate) in various bacterial systems (1979), Eur. J. Biochem., 99, 57-64.
[An 1979] An, G.; Justesen, J.; Watson, R.J.; Friesen, J.D. Cloning the spoT gene of Escherichia coli: identification of the spoT gene product (1979), J. Bacteriol., 137, 1100-1110.
[Heinemeyer 1978] Heinemeyer, E.A.; Richter, D. Characterization of the guanosine 5-triphosphate 3-diphosphate and guanosine 5-diphosphate 3-diphosphate degradation reaction catalyzed by a specific pyrophosphorylase from Escherichia coli (1978), Biochemistry, 17, 5368-5372.
[Xiao 1991] Xiao, H.; Kalman, M.; Ikehara, K.; Zemel, S.; Glaser, G.; Cashel, M. Residual guanosine 3',5'-bispyrophosphate synthetic activity of relA null mutants can be eliminated by spoT null mutations (1991), J. Biol. Chem., 266, 5980-5990.
[Murray 1996] Murray, K.D.; Bremer, H. Control of spoT-dependent ppGpp synthesis and degradation in Escherichia coli (1996), J. Mol. Biol., 259, 41-57.
[Avarbock 2000] Avarbock, D.; Avarbock, A.; Rubin, H. Differential regulation of opposing RelMtb activities by the aminoacylation state of a tRNA ribosome mRNA elMtb complex (2000), Biochemistry, 39, 11640-11648.
[Mechold 2002] Mechold, U.; Murphy, H.; Brown, L.; Cashel, M. Intramolecular regulation of the opposing (p)ppGpp catalytic activities of RelSeq, the Rel/Spo enzyme from Streptococcus equisimilis (2002), J. Bacteriol., 184, 2878-2888.
[Avarbock 2005] Avarbock, A.; Avarbock, D.; Teh, J.S.; Buckstein, M.; Wang, Z.m.; Rubin, H. Functional Regulation of the Opposing (p)ppGpp Synthetase/Hydrolase Activities of RelMtb from Mycobacterium tuberculosis (2005), Biochemistry, 44, 9913-9923.
[Sun 2010] Sun, D.; Lee, G.; Lee, J.H.; Kim, H.Y.; Rhee, H.W.; Park, S.Y.; Kim, K.J.; Kim, Y.; Kim, B.Y.; Hong, J.I.; Park, C.; Choy, H.E.; Kim, J.H.; Jeon, Y.H.; Chung, J. A metazoan ortholog of SpoT hydrolyzes ppGpp and functions in starvation responses (2010), Nat. Struct. Mol. Biol., 17, 1188-1194.
[Fernandez-Coll 2018] Fernandez-Coll, L.; Cashel, M. Contributions of SpoT hydrolase, SpoT synthetase, and RelA synthetase to carbon source diauxic growth transitions in Escherichia coli (2018), Front. Microbiol., 9, 1802 .
[Ronneau 2019] Ronneau, S.; Caballero-Montes, J.; Coppine, J.; Mayard, A.; Garcia-Pino, A.; Hallez, R. Regulation of (p)ppGpp hydrolysis by a conserved archetypal regulatory domain (2019), Nucleic Acids Res., 47, 843-854 .
[Gratani 2018] Gratani, F.; Horvatek, P.; Geiger, T.; Borisova, M.; Mayer, C.; Grin, I.; Wagner, S.; Steinchen, W.; Bange, G.; Velic, A.; Macek, B.; Wolz, C. Regulation of the opposing (p)ppGpp synthetase and hydrolase activities in a bifunctional RelA/SpoT homologue from Staphylococcus aureus (2018), PLoS Genet., 14, e1007514 .
[Lee 2018] Lee, J.W.; Park, Y.H.; Seok, Y.J. Rsd balances (p)ppGpp level by stimulating the hydrolase activity of SpoT during carbon source downshift in Escherichia coli (2018), Proc. Natl. Acad. Sci. USA, 115, E6845-E6854 .